NAA10, N(alpha)-acetyltransferase 10, NatA catalytic subunit (Homo sapiens)
============================================================

Lipid-related gene in the LIPID MAPS Proteome Database (LMP001193). Gene ID 8260. UniProt P41227, B7Z9N2.

Synonyms: ARD1; ARD1A; ARD1P; DXS707; MCOPS1; NATD; TE2
Map Location: Xq28
EC Number: 2.3.1.-
Summary: N-alpha-acetylation is among the most common post-translational protein modifications in eukaryotic cells. This process involves the transfer of an acetyl group from acetyl-coenzyme A to the alpha-amino group on a nascent polypeptide and is essential for normal cell function. This gene encodes an N-terminal acetyltransferase that functions as the catalytic subunit of the major amino-terminal acetyltransferase A complex. Mutations in this gene are the cause of Ogden syndrome. Alternate splicing results in multiple transcript variants. [provided by RefSeq, Jan 2012]
Catalytic Activity: Acetyl-CoA + peptide = N(alpha)-acetylpeptide + CoA.
Disease: Microphthalmia, syndromic, 1 (MCOPS1) [MIM
Disease: N-terminal acetyltransferase deficiency (NATD) [MIM
Function: Catalytic subunit of the N-terminal acetyltransferase A (NatA) complex which displays alpha (N-terminal) acetyltransferase activity. The NAT activity may be important for vascular, hematopoietic and neuronal growth and development. Without NAA15, displays epsilon (internal) acetyltransferase activity towards HIF1A, thereby promoting its degradation. Represses MYLK kinase activity by acetylation, and thus represses tumor cell migration. Acetylates, and stabilizes TSC2, thereby repressing mTOR activity and suppressing cancer development. {ECO
Ptm: Cleaved by caspases during apoptosis.
Ptm: Phosphorylation by IKBKB/IKKB at Ser-209 promotes its proteasome-mediated degradation. {ECO
Similarity: Belongs to the acetyltransferase family. ARD1 subfamily.
Similarity: Contains 1 N-acetyltransferase domain.
Subcellular Location: Cytoplasm. Nucleus. Note=According to PubMed:12464182 it is cytoplasmic. According to PubMed:15496142, it is nuclear and cytoplasmic. Also present in the free cytosolic and cytoskeleton-bound polysomes.
Subunit: Component of the N-terminal acetyltransferase A (NatA) complex composed of NAA10 and NAA15 or NAA16. Interacts with HIF1A (via its ODD domain); the interaction increases HIF1A protein stability during normoxia, an down-regulates it when induced by hypoxia. Interacts with NAA50 and with the ribosome. Binds to MYLK. Associates with HYPK when in complex with NAA15. Interacts (via its C-terminal domain) with TSC2, leading to its acetylation. {ECO
Tissue Specificity: Ubiquitous.
GO function: N-acetyltransferase activity (TAS); peptide alpha-N-acetyltransferase activity (IEA)
GO process: DNA packaging (TAS); internal protein amino acid acetylation (TAS); N-terminal protein amino acid acetylation (IDA)
GO component: cytoplasm (IDA); intracellular (IDA); membrane (IDA); NatA complex (IDA); nucleolus (IDA); nucleus (IDA)
Domains: Acyl-CoA N-acyltransferase; GNAT domain